RHEA:40511: sulfolactaldehyde 3-reductase

Enzyme classification: EC 1.1.1.373, sulfolactaldehyde 3-reductase
Equation: (2S)-3-sulfopropanediol + NAD(+) = (2S)-3-sulfolactaldehyde + NADH + H(+)
Left side:
- (2S)-3-sulfopropanediol [(2S)-3-sulfopropanediol(1−)]: CHEBI:176527; formula C3H7O5S, charge -1; SMILES O=S(=O)([O-])C[C@@H](O)CO
- NAD(+) [NAD(1−)]: CHEBI:57540; formula C21H26N7O14P2, charge -1; SMILES NC(=O)c1ccc[n+]([C@@H]2O[C@H](COP(=O)([O-])OP(=O)([O-])OC[C@H]3O[C@@H](n4cnc5c(N)ncnc54)[C@H](O)[C@@H]3O)[C@@H](O)[C@H]2O)c1
Right side:
- (2S)-3-sulfolactaldehyde [L-3-sulfolactaldehyde(1−)]: CHEBI:90109; formula C3H5O5S, charge -1; SMILES O=C[C@H](O)CS(=O)(=O)[O-]
- NADH [NADH(2−)]: CHEBI:57945; formula C21H27N7O14P2, charge -2; SMILES NC(=O)C1=CN([C@@H]2O[C@H](COP(=O)([O-])OP(=O)([O-])OC[C@H]3O[C@@H](n4cnc5c(N)ncnc54)[C@H](O)[C@@H]3O)[C@@H](O)[C@H]2O)C=CC1
- H(+) [hydron]: CHEBI:15378; formula H, charge 1; SMILES [H+]
Reaction SMILES (left to right): O=S(=O)([O-])C[C@@H](O)CO.NC(=O)C1=CC=C[N+]([C@@H]2O[C@H](COP(=O)([O-])OP(=O)([O-])OC[C@H]3O[C@@H](N4C=NC5=C4N=CN=C5N)[C@H](O)[C@@H]3O)[C@@H](O)[C@H]2O)=C1>>[H]C(=O)[C@H](O)CS(=O)(=O)[O-].NC(=O)C1=CN([C@@H]2O[C@H](COP(=O)([O-])OP(=O)([O-])OC[C@H]3O[C@@H](N4C=NC5=C4N=CN=C5N)[C@H](O)[C@@H]3O)[C@@H](O)[C@H]2O)C=CC1.[H+]
Status: approved, chemically balanced.
Gene Ontology function: GO:0061596 3-sulfolactaldehyde reductase activity
Cross-references: EcoCyc RXN-15299; MetaCyc RXN-15299; KEGG R10719
Comment: Published in: Sharma, M., Abayakoon, P., Lingford, J.P., Epa, R., John, A., Jin, Y., Goddard-Borger, E.D., Davies, G.J. and Williams, S.J. Dynamic structural changes accompany the production of dihydroxypropanesulfonate by sulfolactaldehyde reductase. ACS Catalysis 10 (2020) 2826–2836. DOI:10.1021/acscatal.9b04427

Enzymes curated in Swiss-Prot (3 proteins, 3 organisms):
- Escherichia coli (strain K12): yihU, 3-sulfolactaldehyde reductase (P0A9V8; physiological direction right-to-left; experimental; PMID:24463506)
- Salmonella typhimurium (strain LT2 / SGSC1412 / ATCC 700720): yihU, 3-sulfolactaldehyde reductase (Q9L7S0; physiological direction right-to-left; by sequence model)
- Shigella flexneri: yihU, 3-sulfolactaldehyde reductase (P0A9V9; physiological direction right-to-left; by sequence model)

Literature: PMID:24463506
